UMP biosynthesis via de novo pathway in Stutzerimonas stutzeri (Pseudomonas stutzeri)

Class: Pyrimidine metabolism

Sub-pathway: (S)-dihydroorotate from bicarbonate
Step 1 of 3: Carbamoyl phosphate synthase small chain, gene carA, UniProt P38099, EC 6.3.5.5
  hydrogencarbonate + L-glutamine + 2 ATP + H2O = carbamoyl phosphate + L-glutamate + 2 ADP + phosphate + 2 H(+) [RHEA:18633]
  L-glutamine + H2O = L-glutamate + NH4(+) [RHEA:15889]
  Evidence for the pathway: by sequence model
